30S ribosomal protein S5 (rpsE, b3303, UniProt P0A7W1)

Organism: Escherichia coli K-12 MG1655
General function: translation
Specific function: With S4 and S12 plays an important role in translational accuracy. Many suppressors of streptomycin-dependent mutants of protein S12 are found in this protein, some but not all of which decrease translational accuracy (ram, ribosomal ambiguity mutations).Located at the back of the 30S subunit body where it stabilizes the conformation of the head with respect to the body.The physical location of this protein suggests it may also play a role in mRNA unwinding by the ribosome, possibly by forming part of a processivity clamp.

Gene Ontology
Function: cytosolic small ribosomal subunit; response to antibiotic; rRNA binding; structural constituent of ribosome; translation